uroporphyrinogen I(8-) (Homo sapiens): relations recorded in HumanCyc
The pairs below are inferred automatically from reactions and complexes. Any citations are for those, not for the pair itself.

uroporphyrinogen I(8-) is produced from preuroporphyrinogen(8-) [PMID 3805019].
uroporphyrinogen I(8-) is used to produce coproporphyrinogen I(4-) [PMID 6822570, 8644733, 9564029].